EC 3.4.24.87: ADAMTS13 endopeptidase (BRENDA) (part 3 of 10)
Reaction: The enzyme cleaves the von Willebrand factor at bond Tyr842-/-Met843 within the A2 domain
Substrates and products in Homo sapiens: von Willebrand factor 76 (1593-1668) + H2O -> ? (A2 domain fragment) [Zanardelli 2006]; FRETS-von Willebrand factor 73 + H2O -> ? [Anderson 2006, South 2017, Rottensteiner 2019, Clark 2018]; von Willebrand factor + H2O -> ? (cleavage of Tyr842-Met843 within the A2 domain, i.e. Tyr1605-Met1606 in von Willebrand factor UniProt Id P04275) [Plaimauer 2004]; Collagen + H2O -> ? [McKinnon 2008, Starke 2007]; PNGase-treated von Willebrand factor is more succeptible to proteolysis by ADAMTS13 and binds with increased affinity [McKinnon 2008]; von Willebrand factor 73 + H2O -> 7722 Da peptide + ? [Jin 2008]; fluorescence resonance energy transfer substrate-von Willebrand factor 73 + H2O -> ? [Soejima 2006]; ultra-large von Willebrand factor + H2O -> ? [Chung 2008, Turner 2006]; HRPH-A2-B -> ? (HRPH-A2-B is a derivative of von Willebrand factor 73, consisting of a HRP conjugate of a biotinylated von Willebrand factor 78 sequence; product: cleavage of Tyr842-Met843 within the A2 domain, i.e. Tyr1605-Met1606 in von Willebrand factor UniProt Id P04275) [Wu 2006]; von Willebrand factor 73 + H2O -> ? (minimal substrate cleavable by ADAMTS-13) [Wu 2006]; GST-von Willebrand factor 73 + H2O -> ? (contains residues Asp1596-Arg1668 from von Willebrand factor domain A2) [Gao 2006]; does not cleave GST-von Willebrand factor 64 which lacks 9 aa residues (E1660APDLVLQR1668) [Gao 2006]; large von Willebrand factor multimer + H2O -> ? [Shenkman 2006]; ultra-large von Willebrand factor multimer + H2O -> ? [Shenkman 2006]; von Willebrand factor + H2O -> ? (ADAMTS13 efficiently cleaves only the Tyr842-Met843 bond within the central A2 domain of multimeric von Willebrand factor (i.e. Tyr1605-Met1606 in von Willebrand factor UniProt Id P04275). This specificity depends in part on binding of the noncatalytic ADAMTS13 spacer domain to the C-terminal alpha-helix of von Willebrand factor domain A2. By kinetic analysis of recombinant ADAMTS13 constructs, it is shown that the first thrombospondin-1, Cys-rich, and spacer domains of ADAMTS13 interact with segments of von Willebrand factor domain A2 between Gln1624 and Arg1668 (in von Willebrand factor UniProt Id P04275), and together these exosite interactions increase the rate of substrate cleavage by at least approximately 300fold. Specific recognition of von Willebrand factor depends on cooperative, modular contacts between several ADAMTS13 domains and discrete segments of von Willebrand factor domain A2. Specification of the cleavage site depends on sequences flanking the scissile bond between positions P9 (Arg1597) and P18' (Ile1623)) [Gao 2008]
Substrates and products in Homo sapiens: von Willebrand factor + H2O -> ? (all alterations examined in the Y1605-M1606 cleavage site greatly reduce the cleavability of von Willebrand factor by ADAMTS13. Greatest cleavage resistance is observed in Y1605A/M1606A. Y1605H and M1606L show a loss of cleavability in the recombinant full-length von Willebrand factor assay, suggesting that an aromatic ring at 1605 is critical for ADAMTS13 recognition. The G1643S polymorphism shows increased cleavage, suggesting a type 2A von Willebrand factor phenotype, while D1472H, Q1571H and P1601T show slightly decreased ADAMTS13 cleavage. A-domain changes in von Willebrand factor alter ADAMTS13-mediated proteolysis) [Pruss 2008]; von Willebrand factor + H2O -> (not stated) [Pereboom 2009]; von Willebrand factor + H2O persistently elevated levels of von Willebrand factor in plasma during and after liver transplantation, while plasma levels of ADAMTS13 dropp during transplantation; products: (not stated) [Pereboom 2009]; structure-function analysis, overview [Moriki 2010]; von Willebrand factor + H2O -> ? (identification of ADAMTS13 peptide sequences binding to von Willebrand factor, overview) [Moriki 2010]; FRET-VWF115 peptide + H2O -> ? (von Willebrand factor-derived peptide substrate comprising residues 1554-1668) [Gardner 2009]; molecular modeling of ADAMTS13 metalloprotease domain using its sequence homology to adamalysin II and the crystal structure [Gardner 2009]; the positively charged Arg349 on ADAMTS13 appears to directly interact with the negatively charged Asp1614 on the von Willebrand factor-A2 domain. This seemingly weak interaction between the disintegrin and VWF-A2 appears to be essential for efficient catalysis of von Willebrand factor under static/denaturing conditions. Molecular modeling of the involvement of the disintegrin domain of ADAMTS13 in von Willebrand factor processing, overview [Zheng 2009]; von Willebrand factor + H2O -> von Willebrand factor 140-kD fragment + von Willebrand factor 176-kD fragment (binding of all the proximal noncatalytic domains of ADAMTS13 to von Willebrand factor is necessary to position the active site of ADAMTS13 to the scissile bond, Tyr1605-Met1606, on von Willebrand factor, resulting in productive cleavage. The metalloprotease domain of ADAMTS13 alone is ineffective in cleaving von Willebrand factor, linear relationship between the domains of ADAMTS13 and von Willebrand factor proteolysis. All the proximal noncatalytic domains of ADAMTS13 are required for productive engagement with von Willebrand factor-A2 domain at least under static/denaturing conditions) [Zheng 2009]
Substrates and products in Homo sapiens: VWF115 + H2O -> ? (a von Willebrand factor-derived peptide substrate, comprising amino acid residues 1554-1668 of von Willebrand factor) [Zheng 2009]; role for ADAMTS13 disintegrin-like domains in substrate recognition and proteolysis, homology modeling, overview. Residues Arg349, Leu350, and Val352 are predicted to form a cluster on the surface of the ADAMTS13 disintegrin-like domain immediately adjacent to the active-site cleft [de Groot 2009]; VWF115 + H2O -> 10 kDa VWF115 fragment + 7 kDa VWF115 fragment (VWFA2 domain fragment, spanning von Willebrand factor residues 1554-1668, generation of 2 cleavage products of 10 kDa and 7 kDa) [de Groot 2009]; VWF115 D1614A mutant + H2O -> 10 kDa VWF115 fragment + 7 kDa VWF115 fragment (Asp1614 VWFA2 domain fragment, spanning von Willebrand factor residues 1554-1668, generation of 2 cleavage products of 10 kDa and 7 kDa) [de Groot 2009]; FRETSVWF73 peptide + H2O -> ? (a von Willebrand factor-derived fluorescein-labeled peptide substrate) [Raife 2009]; proteolysis can occur only once VWF has been unraveled from its globular conformation, either by high fluid shear stress in vivo or in the presence of denaturants in vitro, conditions that are able to promote the exposure of the VWF scissile bond. The ADAMTS13 C-terminal distal domains (TSP5-CUB) bind to a novel binding site in the C-terminal region of VWF, spanning residues 1874-2813 and including the VWF D4 domain, which, critically, is constitutively exposed on the surface of VWF in solution without flow. C-terminal VWF fragments, as well as an antibody specifically directed toward the VWF D4 domain, inhibit VWF proteolysis by ADAMTS13 under shear conditions [Zanardelli 2009]; von Willebrand factor + H2O -> von Willebrand factor 140-kD fragment + von Willebrand factor 176-kD fragment (ADAMTS-13 cleaves the Tyr1605-Met1606 bond in the VWF A2 domain, mechanisms of VWF recognition. One ADAMTS13 binding site of VWF is located in the region of VWF spanning residues 1874 to 2813, which includes the VWF D4 domain, interacts with the C-terminal domains of ADAMTS13, interaction occurs even when VWF is in static conditions, globular and with the VWF A2 domain hidden. The binding site may participate as the initial step of a multistep interaction ultimately leading to proteolysis of VWF byADAMTS13) [Zanardelli 2009]; FRETSVWF73 + H2O -> ? (a von Willebrand factor-derived fluorescein-labeled peptide substrate) [Feys 2009]; von Willebrand factor + H2O -> ? (the S119-W262 H-bond in the ADAMTS13 metalloprotease domain is crucial for maximal turnover) [Feys 2009]
Substrates and products in Homo sapiens: von Willebrand factor + H2O -> von Willebrand factor 140-kD fragment + von Willebrand factor 176-kD fragment (ADAMTS-13 cleavage of HUVEC-secreted von Willebrand factor strings at Y1605-6M sites of the von Willebrand factor A2 domain) [Turner 2009]; FRETS-vWF73 + H2O -> ? (a fluorogenic von Willebrand factor-derived peptide substrate) [Zheng 2010]; binding specificities of wild-type ADAMTS13 and ADAMTS13-RYY to von Willebrand factor115, von Willebrand factor106, and full-length von Willebrand factor, overview [Pos 2010]; von Willebrand factor + H2O -> ? (recombinant substrate stably expressed in HEK293 cells, the ADAMTS13 metalloprotease domain cleaves the von Willebrand factor A2 domain at the Y1605-M1606 scissile bond) [Pos 2010]; von Willebrand factor + H2O -> von Willebrand factor fragments (ADAMTS13 cleaves von Willebrand factor at the Tyr1605-Met1606 bond. The ADAMTS13 spacer domain is required for cleavage of von Willebrand factor, role of the amino acid residues Arg659, Arg660, and Tyr661 of theADAMTS13 spacer domain in substrate recognition, sequence comparisons and kinetics, detailed overview) [Jin 2010]; VWF73 peptide + H2O -> ? (von Willebrand factor-derived peptide substrate) [Jin 2010]; von Willebrand factor + H2O -> ? (wild-type plasma-derived substrate of human origin, and substrate modified by alpha2-3,6,8,9-neuraminidase from Arthrobacter ureafaciens removing alpha2-3- and alpha2-6-linked sialic acid, and treatment with PNGase F to remove complex N-linked glycan structures. alpha2-6-linked sialic acid increases von Willebrand factor proteolysis by ADAMTS13 through a conformational mechanism, overview) [McGrath 2010]; von Willebrand factor + H2O -> von Willebrand factor fragments (cleavage of the Tyr1605-Met(O)1606 peptide bond by ADAMTS13) [Chen 2010]; VWFA2 peptide + H2O -> VWFA2 peptide fragments (A2 domain fragment of von Willebrand factor, cleavage of oxidized or nonoxidized VWFA2 peptide by ADAMTS13, cleavage of the Tyr1605-Met(O)1606 peptide bond by ADAMTS13, overview) [Chen 2010]; von Willebrand factor + H2O -> ? (cleaving of ultra-large multimers between residues Tyr842 and Met843 in the central A2 domain, the TSP-1 domain of ADAMTS13 is required for interaction with the extracellular matrix and the substrate, as well as the CUB domains, that are also essential for intracellular trafficking) [Claus 2010]; DREQAPNLVYMVTGNPASDEIKRLPGDIQVVPIGVGPNANVQELERIGWPNAPILIQDFETLPREAPDLVLQRA + H2O -> ? (i.e. VWF74 peptide, a pseudo-wild-type peptide von Willebrand factor 74, VWF74, encompassing the von Willebrand factor, VWF, A2 domain sequence 1596-1669) [Lancellotti 2010]
Substrates and products in Homo sapiens: construction of substrate peptides VWF Asp1596-Ala1669, i.e. VWF74, VWF Asp1596-Ala1669 containing nitrotyrosine, i.e. VWF74-NT, or methionine sulfoxide, i.e. VWF74-MetSO, at position 1605 or 1606, respectively. VWF74 oxidized by peroxynitrite undergoes a severe impairment of its hydrolysis. Likewise, VWF74-MetSO is minimally hydrolyzed, whereas VWF74-NT is hydrolyzed only slightly more efficiently than VWF74, overview [Lancellotti 2010]; von Willebrand factor + H2O -> von Willebrand factor 140-kD fragment + von Willebrand factor 176-kD fragment (ADAMTS-13 cleaves von Willebrand factor (VWF) exclusively at the Tyr1605-Met1606 peptide bond in the A2 domain; product: LC-MS product identification) [Lancellotti 2010]; von Willebrand factor + H2O -> von Willebrand factor fragments [Kosugi 2010, Vomund 2009, Larkin 2009]; differences in susceptibility to cleavage of recombinant von Willebrand factor by different species need to be considered when interpreting the physiology of human recombinant von Willebrand factor from results of tests in animal models [Varadi 2009]; von Willebrand factor + H2O -> von Willebrand factor 140-kD fragment + von Willebrand factor 176-kD fragment (ADAMTS13 cleaves von Willebrand factor at the Tyr1605-Met1606 bond within the central A2 domain. Comparison of the activity with human recombinan substrate in vitro with enzymes from other mammal enzymes, overview) [Varadi 2009]; ADAMTS 13 activity measurement using a collagen binding assay [Hughes 2009]; GST-VWF73 + H2O -> ? (labeled von Willebrand factor-derived peptide substrate) [Niiya 2009]; von Willebrand factor + H2O -> ? (substrate is FRET-VWF73) [Manea 2010]; von Willebrand factor + H2O -> ? (i.e. VWF, a large glycoprotein secreted by vascular endothelial cells as multimers) [Sauna 2009]; FRETS-VWF73 peptide + H2O -> ? (fluorogenic von Willebrand factor-derived peptide substrate) [Akiyama 2009b]; von Willebrand factor + H2O -> von Willebrand factor fragments (specific cleavage of the long strings of ultra-large von Willebrand factor multimers. The specificity of ADAMTS13 for proteolysis of von Willebrand factor is facilitated by multiple cooperative contacts that bind ADAMTS13 to von Willebrand factor) [George 2009]; VWFA2 peptide + H2O -> ? (substrate based on a 78-amino acid sequence corresponding to the sequence Leu1591-Arg1668 of the von Willebrand factor A2 domain) [Wang 2015]; von Willebrand factor + H2O -> 2 peptides of 140 kDa and 176 kDa (product: ADAMTS13 cleaves von Willebrand factor at the Y1605/M1606 peptide bond in the A2 domain. Mutant substrates L1603Q, L1603R, Y1605D, L1603R/Y1605N, Y1605N/M1606T, Y1605R/M1606T are resistant to cleavage. Mutant substrates R1597W, M1606T and I1616N are less efficiently cleaved than wild-type) [Desch 2015]
Substrates and products in Homo sapiens: VWF115 + H2O -> ? (von Willebrand factor A2 domain fragment, residues 1554-1668) [South 2014]; FRETS-rVWF71 + H2O -> ? (substrate based on von Willebrand factor residues Gln1599-Arg1668, with an N-terminal Gly and with mutations N1610C and K1617R. The N-terminus is modified with IRDye QC-1 Nhydroxysuccinimide ester, and Cys1610 is modified with DyLight 633 maleimide) [Muia 2014]; recombinant human VWF73 peptide + H2O -> ? [Kumar 2017]; the enzyme cleaves a susceptible tyrosine-methionine bond located between amino acids 9 and 10 in a synthetic 77 amino acid substrate. Amino acid 3 is a glutamic acid residue to which the fluorescent 2-(N-methylamino)benzoyl group is covalently bonded. Amino acid 13 is a glycine residue to which the quenching agent 2,4 dinitrophenol is attached. Upon cleavage of the tyrosine-methionine bond, the quenching effect of the 2,4 dinitrophenol is reduced, and excitation of-(N-methylamino)benzoyl results in fluorescent emission measured at 440 nm [Nixon 2019]
Metals and ions in Homo sapiens: Ba2+ (best activating metal ion) [Chung 2002, Furlan 1996]; Ca2+ (Ca2+ binding site with coordinates Asp173, Cys281, Asp284, and Met249, activating) [Chung 2002]; Mg2+ (slightly activating) [Chung 2002, Furlan 1996]; metalloprotease, contains an essential Zn2+ binding site, no activtion by Zn2+ and Mn2+ [Chung 2002]; Sr2+ (activating) [Chung 2002, Furlan 1996]; Ba2+ (activates, metalloprotease) [Plaimauer 2002]; Ba2+ (activates) [Dong 2002, Gardner 2009, Chen 2010, Varadi 2009]; guanidine (activates) [Dong 2002]; Urea (activates) [Dong 2002]; Ca2+ (activating) [Furlan 1996]; no activtion by Zn2+, Cu2+, Cd2+, Ni2+, Co2+, Mn2+ [Furlan 1996]; Ca2+ (dependent on) [Fujikawa 2001]; enzyme is a member of the ADAMTS metalloprotease family, disintegrin and metalloproteinase with thrombospondin type I motif [Fujikawa 2001]; Ca2+ (metalloprotease, conserved binding site using Glu83, ASp173, Cys281, Asp284) [Zheng 2001]; Zn2+ (metalloprotease, conserved binding site) [Zheng 2001]; divalent metal ion-dependent [Zheng 2003]; Ba2+ (complete proteolysis is observed at 37°C in the presence of BaCl2 while about 25% von Willebrand factor still binds to collagen when BaCl2 supplementation is omitted) [Perutelli 2005a]; Ba2+ (barium ions stimulate ADAMTS13 activity in citrated plasma but not in citrate-free plasma, cleavage of von Willebrand factor by recombinant ADAMTS13 is activated up to 200fold by barium ions) [Anderson 2006]; Ca2+ (cooperative role for Ca2+ and Zn2+ in supporting ADAMTS13 activity) [Anderson 2006]; Ca2+ (in citrate-anticoagulated plasma activity is enhanced about 3fold by calcium ions (up to 5 mM), cleavage of von Willebrand factor by recombinant ADAMTS13 is activated up to 200fold by calcium ions) [Anderson 2006]; Zn2+ (cooperative role for Ca2+ and Zn2+ in supporting ADAMTS13 activity) [Anderson 2006]; Zn2+ (in citrate-anticoagulated plasma activity is enhanced about 2fold by zinc ions (1 mM), cleavage of von Willebrand factor by recombinant ADAMTS13 is activated up to 200fold by zinc ions) [Anderson 2006]; Ca2+ (ADAMTS13 has a predicted calcium-binding site) [Dong 2007]; Zn2+ (ADAMTS13 has a putative zinc catalytic site) [Dong 2007]; Ca2+ (dependent) [Turner 2006]; Zn2+ (dependent) [Turner 2006]; Ba2+ [Shenkman 2006]; Zn2+ (metalloprotease ADAMTS-13) [Scully 2010]; Ca2+ (highly dependent on, Ca2+ induces a conformational change in ADAMTS13, but only under low-ionic-strength conditions, which is abolished in mutants E83A and D173A. The Ca2+-binding site in proximity to the ADAMTS13 active site comprises Glu184, Asp187, and Glu212, identified by homology modelling. Mutagenesis of these residues within this site to alanine dramatically attenuates the KD(app) for Ca2+ of ADAMTS13, and for D187A and E212A also reduces the Vmax to approximately 25% of wild-type. The major influence of Ca2+ on ADAMTS13 function is mediated through binding to a high affinity site adjacent to its active site cleft. The short sequence spanning residues 162 to 168 of the metalloprotease domain is not a Ca2+ binding site) [Gardner 2009]
Metals and ions in Homo sapiens: Cu2+ (activates) [Gardner 2009]; Mg2+ (activates) [Gardner 2009]; Mn2+ (activates) [Gardner 2009]; Ca2+ is the most potent activating divalent cation out of Ca2+, Ba2+, Mg2+, Mn2+, Ni2+, and Cu2+ [Gardner 2009]; Ni2+ (activates) [Gardner 2009]; Zn2+ (dependent on) [Gardner 2009, Crawley 2011]; Zn2+ (required, three active sites His and catalytic residues Glu coordinate a catalytic Zn2+ ion) [Zheng 2009]; Ca2+ (required) [de Groot 2009, Raife 2009, Zanardelli 2009, Turner 2009, Pos 2010, Jin 2010, Claus 2010, Akiyama 2009b]; Zn2+ (required, metalloprotease) [de Groot 2009]; Zn2+ (metalloprotease) [Feys 2009]; Zn2+ (required) [Turner 2009, Chen 2010, Claus 2010, Lancellotti 2010, Trionfini 2009]; Zn2+ (zinc metalloprotease) [Sauna 2009]; Zn2+ (the active site contains zinc) [de Groot 2010]; Ca2+ (Ca2+ ions are also required for enzyme function) [Crawley 2011]; Ba2+ (in the presence of 10 mM Ba2+, the activity is enhanced 1.1 to 1.4fold) [Hiura 2010]; Ca2+ (ADAMTS13 activity in the reaction buffer containing 0.9 mM Ca2+ without incubation is enhanced 2.7times compared to the value determined in the absence of Ca2+. The activity of ADAMTS13 in the presence of 10 mM Ca2+ is enhanced 3-5fold) [Hiura 2010]; the enzyme is not influenced in the presence of Mg2+ [Hiura 2010]; Ca2+ (the catalytic domain of the enzyme possesses up to three putative Ca2+ binding sites) [Rottensteiner 2019]; Zn2+ (the catalytic domain of the enzyme possesses one Zn2+ binding site. Zn2+ is required to stabilize enzyme structure at physiologic temperature) [Rottensteiner 2019]

References:
[Chung 2002] Chung, D.W.; Fujikawa, K. Processing of von Willebrand Factor by ADAMTS-13 (2002), Biochemistry, 41, 11065-11070.
[Plaimauer 2002] Plaimauer, B.; Zimmermann, K.; Volkel, D.; Antoine, G.; Kerschbaumer, R.; Jenab, P.; Furlan, M.; Gerritsen, H.; Lammle, B.; Schwarz, H.P.; Scheiflinger, F. Cloning, expression, and functional characterization of the von Willebrand factor-cleaving protease (ADAMTS13) (2002), Blood, 100, 3626-3632.
[Dong 2002] Dong, J.F.; Moake, J.L.; Nolasco, L.; Bernardo, A.; Arceneaux, W.; Shrimpton, C.N.; Schade, A.J.; McIntire, L.V.; Fujikawa, K.; Lopez, J.A. ADAMTS-13 rapidly cleaves newly secreted ultralarge von Willebrand factor multimers on the endothelial surface under flowing conditions (2002), Blood, 100, 4033-4039.
[Furlan 1996] Furlan, M.; Robles, R.; Lamie, B. Partial purification and characterization of a protease from human plasma cleaving von Willebrand factor to fragments produced by in vivo proteolysis (1996), Blood, 87, 4223-4234.
[Fujikawa 2001] Fujikawa, K.; Suzuki, H.; McMullen, B.; Chung, D. Purification of human von Willebrand factor-cleaving protease and its identification as a new member of the metalloproteinase family (2001), Blood, 98, 1662-1666.
[Zheng 2001] Zheng, X.; Chung, D.; Takayama, T.K.; Majerus, E.M.; Sadler, J.E.; Fujikawa, K. Structure of von Willebrand factor-cleaving protease (ADAMTS13), a metalloprotease involved in thrombotic thrombocytopenic purpura (2001), J. Biol. Chem., 276, 41059-41063.
[Zheng 2003] Zheng, X.; Nishio, K.; Majerus, E.M.; Sadler, J.E. Cleavage of von Willebrand factor requires the spacer domain of the metalloprotease ADAMTS13 (2003), J. Biol. Chem., 278, 30136-30141.
[Perutelli 2005a] Perutelli, P.; Amato, S.; Molinari, A.C. Cleavage of von Willebrand factor by ADAMTS-13 in vitro: effect of temperature and barium ions on the proteolysis kinetics (2005), Blood Coagul. Fibrinolysis, 16, 607-611.
[Zanardelli 2006] Zanardelli, S.; Crawley, J.T.; Chion, C.K.; Lam, J.K.; Preston, R.J.; Lane, D.A. ADAMTS13 substrate recognition of von Willebrand factor A2 domain (2006), J. Biol. Chem., 281, 1555-1563.
[Anderson 2006] Anderson, P.J.; Kokame, K.; Sadler, J.E. Zinc and calcium ions cooperatively modulate ADAMTS13 activity (2006), J. Biol. Chem., 281, 850-857.
[Plaimauer 2004] Plaimauer, B.; Scheiflinger, F. Expression and characterization of recombinant human ADAMTS-13 (2004), Semin. Hematol., 41, 24-33.
[McKinnon 2008] McKinnon, T.A.; Chion, A.C.; Millington, A.J.; Lane, D.A.; Laffan, M.A. N-linked glycosylation of VWF modulates its interaction with ADAMTS13 (2008), Blood, 111, 3042-3049.
[Starke 2007] Starke, R.; Machin, S.; Scully, M.; Purdy, G.; Mackie, I. The clinical utility of ADAMTS13 activity, antigen and autoantibody assays in thrombotic thrombocytopenic purpura (2007), Br. J. Haematol., 136, 649-655.
[Jin 2008] Jin, M.; Casper, T.C.; Cataland, S.R.; Kennedy, M.S.; Lin, S.; Li, Y.J.; Wu, H.M. Relationship between ADAMTS13 activity in clinical remission and the risk of TTP relapse (2008), Br. J. Haematol., 141, 651-658.
[Dong 2007] Dong, J.F. Structural and functional correlation of ADAMTS13 (2007), Curr. Opin. Hematol., 14, 270-276.
[Soejima 2006] Soejima, K.; Nakamura, H.; Hirashima, M.; Morikawa, W.; Nozaki, C.; Nakagaki, T. Analysis on the molecular species and concentration of circulating ADAMTS13 in blood (2006), J. Biochem., 139, 147-154.
[Chung 2008] Chung, M.C.; Popova, T.G.; Jorgensen, S.C.; Dong, L.; Chandhoke, V.; Bailey, C.L.; Popov, S.G. Degradation of circulating von Willebrand factor and its regulator ADAMTS13 implicates secreted Bacillus anthracis metalloproteases in anthrax consumptive coagulopathy (2008), J. Biol. Chem., 283, 9531-9542.
[Turner 2006] Turner, N.; Nolasco, L.; Tao, Z.; Dong, J.F.; Moake, J. Human endothelial cells synthesize and release ADAMTS-13 (2006), J. Thromb. Haemost., 4, 1396-1404.
[Wu 2006] Wu, J.J.; Fujikawa, K.; McMullen, B.A.; Chung, D.W. Characterization of a core binding site for ADAMTS-13 in the A2 domain of von Willebrand factor (2006), Proc. Natl. Acad. Sci. USA, 103, 18470-18474.
[Gao 2006] Gao, W.; Anderson, P.J.; Majerus, E.M.; Tuley, E.A.; Sadler, J.E. Exosite interactions contribute to tension-induced cleavage of von Willebrand factor by the antithrombotic ADAMTS13 metalloprotease (2006), Proc. Natl. Acad. Sci. USA, 103, 19099-19104.
[Shenkman 2006] Shenkman, B.; Budde, U.; Angerhaus, D.; Lubetsky, A.; Savion, N.; Seligsohn, U.; Varon, D. ADAMTS-13 regulates platelet adhesion under flow. A new method for differentiation between inherited and acquired thrombotic thrombocytopenic purpura (2006), Thromb. Haemost., 96, 160-166.
[Gao 2008] Gao, W.; Anderson, P.J.; Sadler, J.E. Extensive contacts between ADAMTS13 exosites and von Willebrand factor domain A2 contribute to substrate specificity (2008), Blood, 112, 1713-1719.
[Pruss 2008] Pruss, C.M.; Notley, C.R.; Hegadorn, C.A.; OBrien, L.A.; Lillicrap, D. ADAMTS13 cleavage efficiency is altered by mutagenic and, to a lesser extent, polymorphic sequence changes in the A1 and A2 domains of von Willebrand factor (2008), Br. J. Haematol., 143, 552-558.
[Pereboom 2009] Pereboom, I.T.; Adelmeijer, J.; van Leeuwen, Y.; Hendriks, H.G.; Porte, R.J.; Lisman, T. Development of a severe von Willebrand factor/ADAMTS13 dysbalance during orthotopic liver transplantation (2009), Am. J. Transplant., 9, 1189-1196.
[Moriki 2010] Moriki, T.; Maruyama, I.N.; Igari, A.; Ikeda, Y.; Murata, M. Identification of ADAMTS13 peptide sequences binding to von Willebrand factor (2010), Biochem. Biophys. Res. Commun., 391, 783-788.
[Scully 2010] Scully, M. Inhibitory anti-ADAMTS 13 antibodies: measurement and clinical application (2010), Blood Rev., 24, 11-16.
[Gardner 2009] Gardner, M.; Chion, C.; Groot, R.; Shah, A.; Crawley, J.; Lane, D. A functional calcium-binding site in the metalloprotease domain of ADAMTS13 (2009), Blood, 113, 1149-1157.
[Zheng 2009] Zheng, X. A team player: The disintegrin domain of ADAMTS13 (2009), Blood, 113, 5373-5374.
[de Groot 2009] de Groot, R.; Bardhan, A.; Ramroop, N.; Lane, D.A.; Crawley, J.T. Essential role of the disintegrin-like domain in ADAMTS13 function (2009), Blood, 113, 5609-5616.
[Raife 2009] Raife, T.J.; Cao, W.; Atkinson, B.S.; Bedell, B.; Montgomery, R.R.; Lentz, S.R.; Johnson, G.F.; Zheng, X.L. Leukocyte proteases cleave von Willebrand factor at or near the ADAMTS13 cleavage site (2009), Blood, 114, 1666-1674.
[Zanardelli 2009] Zanardelli, S.; Chion, A.C.; Groot, E.; Lenting, P.J.; McKinnon, T.A.; Laffan, M.A.; Tseng, M.; Lane, D.A. A novel binding site for ADAMTS13 constitutively exposed on the surface of globular VWF (2009), Blood, 114, 2819-2828.
[Feys 2009] Feys, H.B.; Pareyn, I.; Vancraenenbroeck, R.; De Maeyer, M.; Deckmyn, H.; Van Geet, C.; Vanhoorelbeke, K. Mutation of the H-bond acceptor S119 in the ADAMTS13 metalloprotease domain reduces secretion and substrate turnover in a patient with congenital thrombotic thrombocytopenic purpura (2009), Blood, 114, 4749-4752.
[Turner 2009] Turner, N.A.; Nolasco, L.; Ruggeri, Z.M.; Moake, J.L. Endothelial cell ADAMTS-13 and VWF: production, release, and VWF string cleavage (2009), Blood, 114, 5102-5111.
[Zheng 2010] Zheng, X. ADAMTS13 testing: Why bother? (2010), Blood, 115, 1475-1476.
[Pos 2010] Pos, W.; Crawley, J.T.; Fijnheer, R.; Voorberg, J.; Lane, D.A.; Luken, B.M. An autoantibody epitope comprising residues R660, Y661, and Y665 in the ADAMTS13 spacer domain identifies a binding site for the A2 domain of VWF (2010), Blood, 115, 1640-1649.
[Jin 2010] Jin, S.Y.; Skipwith, C.G.; Zheng, X.L. Amino acid residues Arg(659), Arg(660), and Tyr(661) in the spacer domain of ADAMTS13 are critical for cleavage of von Willebrand factor (2010), Blood, 115, 2300-2310.
[McGrath 2010] McGrath, R.T.; McKinnon, T.A.; Byrne, B.; OKennedy, R.; Terraube, V.; McRae, E.; Preston, R.J.; Laffan, M.A.; ODonnell, J.S. Expression of terminal alpha2-6-linked sialic acid on von Willebrand factor specifically enhances proteolysis by ADAMTS13 (2010), Blood, 115, 2666-2673.
[Chen 2010] Chen, J.; Fu, X.; Wang, Y.; Ling, M.; McMullen, B.; Kulman, J.; Chung, D.W.; Lopez, J.A. Oxidative modification of von Willebrand factor by neutrophil oxidants inhibits its cleavage by ADAMTS13 (2010), Blood, 115, 706-712.
[Claus 2010] Claus, R.A.; Bockmeyer, C.L.; Sossdorf, M.; Loesche, W. The balance between von-Willebrand factor and its cleaving protease ADAMTS13: biomarker in systemic inflammation and development of organ failure? (2010), Curr. Mol. Med., 10, 236-248.
[Lancellotti 2010] Lancellotti, S.; De Filippis, V.; Pozzi, N.; Peyvandi, F.; Palla, R.; Rocca, B.; Rutella, S.; Pitocco, D.; Mannucci, P.M.; De Cristofaro, R. Formation of methionine sulfoxide by peroxynitrite at position 1606 of von Willebrand factor inhibits its cleavage by ADAMTS-13: a new prothrombotic mechanism in diseases associated with oxidative stress (2010), Free Radic. Biol. Med., 48, 446-456.
[Trionfini 2009] Trionfini, P.; Tomasoni, S.; Galbusera, M.; Motto, D.; Longaretti, L.; Corna, D.; Remuzzi, G.; Benigni, A. Adenoviral-mediated gene transfer restores plasma ADAMTS13 antigen and activity in ADAMTS13 knockout mice (2009), Gene Ther., 16, 1373-1379.
[Kosugi 2010] Kosugi, N.; Tsurutani, Y.; Isonishi, A.; Hori, Y.; Matsumoto, M.; Fujimura, Y. Influenza A infection triggers thrombotic thrombocytopenic purpura by producing the anti-ADAMTS13 IgG inhibitor (2010), Intern. Med., 49, 689-693.
[Vomund 2009] Vomund, A.N.; Majerus, E.M. ADAMTS13 bound to endothelial cells exhibits enhanced cleavage of von Willebrand factor (2009), J. Biol. Chem., 284, 30925-30932.
[Varadi 2009] Varadi, K.; Rottensteiner, H.; Vejda, S.; Weber, A.; Muchitsch, E.M.; Turecek, P.L.; Ehrlich, H.J.; Scheiflinger, F.; Schwarz, H.P. Species-dependent variability of ADAMTS13-mediated proteolysis of human recombinant von Willebrand factor (2009), J. Thromb. Haemost., 7, 1134-1142.
[Hughes 2009] Hughes, C.; McEwan, J.R.; Longair, I.; Hughes, S.; Cohen, H.; Machin, S.; Scully, M. Cardiac involvement in acute thrombotic thrombocytopenic purpura: association with troponin T and IgG antibodies to ADAMTS 13 (2009), J. Thromb. Haemost., 7, 529-536.
[Niiya 2009] Niiya, M.; Endo, M.; Shang, D.; Zoltick, P.; Muvarak, N.; Cao, W.; Jin, S.; Skipwith, C.; Motto, D.; Flake, A.; Zheng, X. Correction of ADAMTS13 deficiency by in utero gene transfer of lentiviral vector encoding ADAMTS13 genes (2009), Mol. Ther., 17, 34-41.
[Manea 2010] Manea, M.; Tati, R.; Karlsson, J.; Békássy, Z.; Karpman, D. Biologically active ADAMTS13 is expressed in renal tubular epithelial cells (2010), Pediatr. Nephrol., 25, 87-96.
[Sauna 2009] Sauna, Z.E.; Okunji, C.; Hunt, R.C.; Gupta, T.; Allen, C.E.; Plum, E.; Blaisdell, A.; Grigoryan, V.; Geetha, S.; Fathke, R.; Soejima, K.; Kimchi-Sarfaty, C. Characterization of conformation-sensitive antibodies to ADAMTS13, the von Willebrand cleavage protease (2009), PLoS ONE, 4, e6506.
[Larkin 2009] Larkin, D.; de Laat, B.; Jenkins, P.V.; Bunn, J.; Craig, A.G.; Terraube, V.; Preston, R.J.; Donkor, C.; Grau, G.E.; van Mourik, J.A.; ODonnell, J.S. Severe Plasmodium falciparum malaria is associated with circulating ultra-large von Willebrand multimers and ADAMTS13 inhibition (2009), PLoS Pathog., 5, e1000349.
[Akiyama 2009b] Akiyama, M.; Takeda, S.; Kokame, K.; Takagi, J.; Miyata, T. Crystal structures of the noncatalytic domains of ADAMTS13 reveal multiple discontinuous exosites for von Willebrand factor (2009), Proc. Natl. Acad. Sci. USA, 106, 19274-19279.
[George 2009] George, J. ADAMTS13: What it does, how it works, and why its important (2009), Transfusion, 49, 196-198.
[de Groot 2010] de Groot, R.; Lane, D.A.; Crawley, J.T. The ADAMTS13 metalloprotease domain: roles of subsites in enzyme activity and specificity (2010), Blood, 116, 3064-3072.
[Crawley 2011] Crawley, J.T.; de Groot, R.; Xiang, Y.; Luken, B.M.; Lane, D.A. Unraveling the scissile bond: how ADAMTS13 recognizes and cleaves von Willebrand factor (2011), Blood, 118, 3212-3221.
[Hiura 2010] Hiura, H.; Matsui, T.; Matsumoto, M.; Hori, Y.; Isonishi, A.; Kato, S.; Iwamoto, T.; Mori, T.; Fujimura, Y. Proteolytic fragmentation and sugar chains of plasma ADAMTS13 purified by a conformation-dependent monoclonal antibody (2010), J. Biochem., 148, 403-411.
[Wang 2015] Wang, Y.; Chen, J.; Ling, M.; Lopez, J.A.; Chung, D.W.; Fu, X. Hypochlorous acid generated by neutrophils inactivates ADAMTS13: an oxidative mechanism for regulating ADAMTS13 proteolytic activity during inflammation (2015), J. Biol. Chem., 290, 1422-1431.
[Desch 2015] Desch, K.C.; Kretz, C.; Yee, A.; Gildersleeve, R.; Metzger, K.; Agrawal, N.; Cheng, J.; Ginsburg, D. Probing ADAMTS13 substrate specificity using phage display (2015), PLoS ONE, 10, e0122931.
[South 2014] South, K.; Luken, B.M.; Crawley, J.T.; Phillips, R.; Thomas, M.; Collins, R.F.; Deforche, L.; Vanhoorelbeke, K.; Lane, D.A. Conformational activation of ADAMTS13 (2014), Proc. Natl. Acad. Sci. USA, 111, 18578-18583.
[Muia 2014] Muia, J.; Zhu, J.; Gupta, G.; Haberichter, S.L.; Friedman, K.D.; Feys, H.B.; Deforche, L.; Vanhoorelbeke, K.; Westfield, L.A.; Roth, R.; Tolia, N.H.; Heuser, J.E.; Sadler, J.E. Allosteric activation of ADAMTS13 by von Willebrand factor (2014), Proc. Natl. Acad. Sci. USA, 111, 18584-18589.
[South 2017] South, K.; Freitas, M.O.; Lane, D.A. A model for the conformational activation of the structurally quiescent metalloprotease ADAMTS13 by von Willebrand factor (2017), J. Biol. Chem., 292, 5760-5769 .
[Rottensteiner 2019] Rottensteiner, H.; Kaufmann, S.; Rathgeb, A.; Kink, B.; Plaimauer, B.; Matthiessen, P.; Hann, S.; Scheiflinger, F. Temperature-dependent irreversible conformational change of recombinant ADAMTS13 upon metal ion chelation (2019), J. Thromb. Haemost., 17, 995-1002 .
[Kumar 2017] Kumar, M.; Cao, W.; McDaniel, J.K.; Pham, H.P.; Raju, D.; Nawalinski, K.; Frangos, S.; Kung, D.; Zager, E.; Kasner, S.E.; Levine, J.M.; Zheng, X.L. Plasma ADAMTS13 activity and von Willebrand factor antigen and activity in patients with subarachnoid haemorrhage (2017), Thromb. Haemost., 117, 691-699 .
[Clark 2018] Clark, C.C.; Mebius, M.M.; de Maat, S.; Tielens, A.G.M.; de Groot, P.G.; Urbanus, R.T.; Fijnheer, R.; Hazenberg, B.P.C.; van Hellemond, J.J.; Maas, C. Truncation of ADAMTS13 by plasmin enhances its activity in plasma (2018), Thromb. Haemost., 118, 471-479 .
[Nixon 2019] Nixon, C.; Guertin, C.; Sweeney, J. Falsely low ADAMTS13 activity caused by levofloxacin (2019), Transfusion, 59, 2752-2753 .